UstF1, Flavin-containing monooxygenase (MITE MITE0000287; uniprot B8NM63, genpept EED49414.1)

Organism: Aspergillus flavus NRRL3357
Cluster: ustiloxin B (MIBiG BGC0000627)
Cofactors: FAD, NADP
Diverging sequences between UniProt ID 'B8NM63' and GenPept ID 'EED49414.1' due to erroneous gene model prediction of the latter.

Reaction 1: oxidation. Oxidation of the S to S=O in the cystein residue
  CC[C@@]1(C)Oc2cc(c(SC[C@H](N)C(=O)O)cc2O)[C@@H](O)[C@H](NC)C(=O)N[C@@H](C)C(=O)N[C@@H]1C(=O)NCC(=O)O => CC[C@@]1(C)Oc2cc(c(S(=O)C[C@H](N)C(=O)O)cc2O)[C@@H](O)[C@H](NC)C(=O)N[C@@H](C)C(=O)N[C@@H]1C(=O)NCC(=O)O (Conversion of S-deoxyustiloxin H to ustiiloxin H via S-oxidation of the cystein residue) [intermediate]
  reaction SMARTS: [#8:1]=[#6:2]1-[#6@:22](-[#6@@:25](-[#6:27]2:[#6:33](-[#16]-[#6:35]-[#6@:36](/[#7:40])-[#6:37](=[#8:39])-[#8:38]):[#6:32]:[#6:30](-[#8:31]):[#6:29](-[#8:20]-[#6@@:16](-[#6:18]-[#6:19])(\[#6:17])-[#6@@:8](\[#6:9](=[#8:15])-[#7:10]-[#6:11]-[#6:12](=[#8:14])-[#8:13])-[#7:7]-[#6:6](=[#8:21])-[#6@:4](/[#6:5])-[#7:3]-1):[#6:28]:2)/[#8:26])/[#7:23]-[#6:24]>>[#8:1]=[#6:2]1-[#6@:22](-[#6@@:25](-[#6:27]2:[#6:33](-[#16](=[#8])-[#6:35]-[#6@:36](/[#7:40])-[#6:37](=[#8:39])-[#8:38]):[#6:32]:[#6:30](-[#8:31]):[#6:29](-[#8:20]-[#6@@:16](-[#6:18]-[#6:19])(\[#6:17])-[#6@@:8](\[#6:9](=[#8:15])-[#7:10]-[#6:11]-[#6:12](=[#8:14])-[#8:13])-[#7:7]-[#6:6](=[#8:21])-[#6@:4](/[#6:5])-[#7:3]-1):[#6:28]:2)/[#8:26])/[#7:23]-[#6:24]
  evidence: Heterologous expression, In vitro assay, Knock-out studies; doi:10.1002/anie.201602611

References: doi:10.1002/anie.201602611